MNXR156409: 6-Hydroxymelatonin Diffusion, Cytosol

Reaction: 6-hydroxymelatonin (MNXM730977) [side 1] = 6-hydroxymelatonin (MNXM730977) [side 2]
Mass and charge balanced. Transport between compartments.

The same reaction in each source database:
- BiGG 6HOXMELATNte (6-Hydroxymelatonin Diffusion, Cytosol): 6hoxmelatn c [extracellular] = 6hoxmelatn c [cytosol]
- BiGG EX_6hoxmelatn_e (Exchange of 6-Hydroxymelatonin): 6hoxmelatn c [model boundary] = 6hoxmelatn c [extracellular]
- VMH 6HOXMELATNte: 6-Hydroxymelatonin [cytosol] => 6-Hydroxymelatonin [extracellular]
